EPS15L1
Organism: Homo sapiens
Identifier: Q9UBC2
Protein name: Epidermal growth factor receptor substrate 15-like 1

Regulation collected from pathway and interaction resources:
1. HNF4A (Hepatocyte nuclear factor 4-alpha) acts on EPS15L1 [SPIKE; PMID 18395097]
2. Signalling regulators without a cited paper, each activates EPS15L1: EGF [Wang]
3. AR (Androgen receptor) regulates transcription of EPS15L1 [HTRIdb; PMID 20610535]
4. FOXP3 (Forkhead box protein P3) regulates transcription of EPS15L1 [HTRIdb; PMID 20554955]
5. RUNX1 (Runt-related transcription factor 1) regulates transcription of EPS15L1 [PAZAR, ReMap, DoRothEA confidence B; PMID 20019798]
6. Transcription factors without a cited paper, each regulates transcription of EPS15L1: HNF4A [PAZAR, TFe, DoRothEA confidence A]
7. Binding partners, no direction known: AGFG1 [HPRD, LMPID; PMID 10613896, 9446614]; ITSN1 [HINT, IntAct; PMID 32203420, 33961781, 35271311, 35914814]; ITSN2 [HINT, Lit-BM-17; PMID 32203420, 33961781, 35271311, 20697350, 22558309]; NDC80 [HINT, HuRI; PMID 33961781]; STON2 [DOMINO, HINT, HPRD, Lit-BM-17, SPIKE; PMID 18200045, 11381094, 33961781]

Intercellular roles and location: intracellular, plasma membrane
NetPath pathways: Epidermal growth factor receptor (EGFR)